Enzyme: urate-ribonucleoside phosphorylase
EC 2.4.2.16
Class: Transferases > Glycosyltransferases > Pentosyltransferases
Systematic name: urate-D-ribonucleoside:phosphate alpha-D-ribosyltransferase
Also called: UAR phosphorylase; urate-ribonucleotide:phosphate D-ribosyltransferase (incorrect); urate-ribonucleotide:phosphate alpha-D-ribosyltransferase (incorrect); urate-ribonucleotide phosphorylase (incorrect)

Reaction:
urate D-ribonucleoside + phosphate = urate + alpha-D-ribose 1-phosphate

Reactions in KEGG:
Urate-3-ribonucleoside + Orthophosphate <=> Urate + alpha-D-Ribose 1-phosphate (R02646)

Substrates:
urate D-ribonucleoside; phosphate

Products:
urate; alpha-D-ribose 1-phosphate

Pathways:
Purine metabolism (map00230)
Metabolic pathways (map01100)

History:
EC 2.4.2.16 created 1965

References:
LASTER L and BLAIR A. AN INTESTINAL PHOSPHORYLASE FOR URIC ACID RIBONUCLEOSIDE. J Biol Chem 238:3348-57 (1963) PMID:14085385
